Reaction: S-adenosyl-L-homocysteine + H(+) + 1D-5-O-methyl-myo-inositol = myo-inositol + S-adenosyl-L-methionine
Mass and charge balanced.
Compounds:
- S-adenosyl-L-homocysteine (MNXM1102167; chebi:57856), C14H20N6O5S, charge 0, SMILES NC1=NC=NC2=C1N=CN2[C@@H]1O[C@H](CSCC[C@H]([NH3+])C(=O)[O-])[C@@H](O)[C@H]1O
- H(+) (MNXM1; mnx:PROTON), H, charge 1, SMILES [H+]
- 1D-5-O-methyl-myo-inositol (MNXM3145; chebi:15975), C7H14O6, charge 0, SMILES CO[C@H]1[C@H](O)[C@@H](O)[C@@H](O)[C@@H](O)[C@@H]1O
- myo-inositol (MNXM1105941; chebi:17268), C6H12O6, charge 0, SMILES O[C@H]1[C@H](O)[C@@H](O)[C@H](O)[C@@H](O)[C@H]1O
- S-adenosyl-L-methionine (MNXM1363767; chebi:59789), C15H23N6O5S, charge 1, SMILES C[S+](CC[C@H]([NH3+])C(=O)[O-])C[C@H]1O[C@@H](N2C=NC3=C2N=CN=C3N)[C@H](O)[C@@H]1O

The same reaction in each source database:
- MetaCyc: S-adenosyl-L-methionine + myo-inositol => H+ + S-adenosyl-L-homocysteine + sequoyitol
- ModelSEED: S-Adenosyl-L-methionine + L-Inositol = S-Adenosyl-homocysteine + H+ + Sequoyitol

Names: S-adenosyl-L-methionine:1D-myo-inositol 4-methyltransferase; RXN-12209.c
EC numbers: 2.1.1; 2.1.1.-
Source identifiers: MetaCyc RXN-12209, ModelSEED rxn22532
MetaNetX MNXR117415
